Kinase or kinase group: CaM-KI group
Species: Bos taurus
Database: Phospho.ELM

Substrates and sites (1):
- SYN1 (synapsin I): S9 MNYLRRRLSDSNFMANLPN; PMID 3118371
